ASIC4: pathway-derived functional interactions
Reactome functional interaction network. Organism: Homo sapiens.

ASIC4 inhibits (-) [inhibition] ASIC1, ASIC2, ASIC3, ASIC5.